OptFlux repository model iRR1083: GlycolysisGluconeogenesis
Organism: Salmonella enterica subsp. enterica serovar Typhimurium str. LT2
19 reactions and 24 genes.

reaction | equation | compartment | EC | gene rule | PMID
Maltodextrin phosphorylase maltoheptaose | Maltoheptaose + Phosphate <=> D Glucose 1 phosphate + Maltohexaose | cytosol | 2.4.1.1 | malP [STM3514] | -
Glucose 1 phosphatase | D Glucose 1 phosphate + H2O => D Glucose + Phosphate | cytosol | 3.1.3.10 | agp [STM1117] | -
hexokinase D glucoseATP | ATP + D Glucose => ADP + D Glucose 6 phosphate + H | cytosol | 2.7.1.2 | glk [STM2403] | -
glucose 6 phosphate isomerase | D Glucose 6 phosphate <=> D Fructose 6 phosphate | cytosol | 5.3.1.9 | pgi [STM4221] | -
fructose 6 phosphate aldolase | D Fructose 6 phosphate <=> Dihydroxyacetone + Glyceraldehyde 3 phosphate | cytosol | 4.1.2 | talC [STM4109] | -
glyceraldehyde 3 phosphate dehydrogenase NAD | Glyceraldehyde 3 phosphate + Nicotinamide adenine dinucleotide + Phosphate <=> 3 Phospho D glyceroyl phosphate + H + Nicotinamide adenine dinucleotide reduced | cytosol | 1.2.1.12 | gapA [STM1290] | -
phosphoglycerate kinase | 3 Phospho D glyceroyl phosphate + ADP <=> 3 Phospho D glycerate + ATP | cytosol | 2.7.2.3 | pgk [STM3069] | -
phosphoglycerate mutase | 3 Phospho D glycerate <=> D Glycerate 2 phosphate | cytosol | 5.4.2.1 | pmgI [STM3704] or gpmA [STM0772] or gpmB [STM4585] | -
enolase | D Glycerate 2 phosphate <=> H2O + Phosphoenolpyruvate | cytosol | 4.2.1.11 | eno [STM2952] | -
pyruvate kinase | ADP + H + Phosphoenolpyruvate => ATP + Pyruvate | cytosol | 2.7.1.40 | pykF [STM1378] or pykA [STM1888] | -
pyruvate dehydrogenase | Coenzyme A + Nicotinamide adenine dinucleotide + Pyruvate => Acetyl CoA + CO2 + Nicotinamide adenine dinucleotide reduced | cytosol | 1.2.1.51 | aceE [STM0152] and aceF [STM0153] and lpdA [STM0154] | -
triose phosphate isomerase | Dihydroxyacetone phosphate <=> Glyceraldehyde 3 phosphate | cytosol | 5.3.1.1 | tpiA [STM4081] | -
phosphofructokinase | ATP + D Fructose 6 phosphate => ADP + D Fructose 1 6 bisphosphate + H | cytosol | 2.7.1.11 | pfkA [STM4062] or pfkB [STM1326] | -
fructose bisphosphatase | D Fructose 1 6 bisphosphate + H2O => D Fructose 6 phosphate + Phosphate | cytosol | 3.1.3.11 | fbp [STM4415] or glpX [STM4085] | -
glucose 1 phosphate adenylyltransferase | ATP + D Glucose 1 phosphate + H => ADPglucose + Diphosphate | cytosol | 2.7.7.27 | glgC [STM3536] | -
glycogen synthase ADPGlc | ADPglucose => ADP + glycogen + H | cytosol | 2.4.1.21 | glgA [STM3535] | -
glycogen phosphorylase | glycogen + Phosphate => D Glucose 1 phosphate | cytosol | 2.4.1.1 | malP [STM3514] or glgP [STM3534] | -
Maltodextrin phosphorylase maltopentaose | Maltopentaose + Phosphate <=> D Glucose 1 phosphate + Maltotetraose | cytosol | 2.4.1.1 | malP [STM3514] | -
Maltodextrin phosphorylase maltohexaose | Maltohexaose + Phosphate <=> D Glucose 1 phosphate + Maltopentaose | cytosol | 2.4.1.1 | malP [STM3514] | -